BioModels MODEL1006230034: Wu2006_ATPsynthesis_SkeletalMuscle

Publication: PMID 16837647

This a model from the article:
Oxidative ATP synthesis in skeletal muscle is controlled by substrate feedback.
Wu F, Jeneson JA, Beard DA. Am J Physiol Cell Physiol 2007 Jan;292(1):C115-24 16837647 ,
Abstract:
Data from (31)P-nuclear magnetic resonance spectroscopy of human forearm flexor muscle were analyzed based on a previously developed model of mitochondrial oxidative phosphorylation (PLoS Comp Bio 1: e36, 2005) to test the hypothesis that substrate level (concentrations of ADP and inorganic phosphate) represents the primary signal governing the rate of mitochondrial ATP synthesis and maintaining the cellular ATP hydrolysis potential in skeletal muscle. Model-based predictions of cytoplasmic concentrations of phosphate metabolites (ATP, ADP, and P(i)) matched data obtained from 20 healthy volunteers and indicated that as work rate is varied from rest to submaximal exercise commensurate increases in the rate of mitochondrial ATP synthesis are effected by changes in concentrations of available ADP and P(i). Additional data from patients with a defect of complex I of the respiratory chain and a patient with a deficiency in the mitochondrial adenine nucleotide translocase were also predicted the by the model by making the appropriate adjustments to the activities of the affected proteins associates with the defects, providing both further validation of the biophysical model of the control of oxidative phosphorylation and insight into the impact of these diseases on the ability of the cell to maintain its energetic state.
This model was taken from the CellML repository and automatically converted to SBML.
The original model was: Wu F, Jeneson JA, Beard DA. (2006) - version=1.0
The original CellML model was created by:
Geoffrey Nunns
The University of Auckland


Rules and equations
- d(pH_x)/dt = (-1) / 2.303 * x_buff * (J_DH - 5 * J_C1 - 2 * J_C3 - 4 * J_C4 + (n_A - 1) * J_F1 + 2 * J_PI1 - J_KH + J_Hle) / W_x
- d(K_x)/dt = (J_KH + J_K) / W_x
- d(Mg_x)/dt = (-J_MgADP_x - J_MgATP_x) / W_x
- d(NADH_x)/dt = (J_DH - J_C1) / W_x
- d(Q_x)/dt = (-(J_C1 - J_C3)) / W_x
- d(Cox_x)/dt = (-(2 * J_C3 - 2 * J_C4)) / W_x
- d(ATP_x)/dt = (J_F1 - J_ANT) / W_x
- d(ADP_x)/dt = (-J_F1 + J_ANT) / W_x
- d(ATP_mx)/dt = J_MgATP_x / W_x
- d(ADP_mx)/dt = J_MgADP_x / W_x
- d(PI_x)/dt = (-J_F1 + J_PI1) / W_x
- d(ATP_i)/dt = (J_ATP + J_ANT + J_AKi) / W_i
- d(ADP_i)/dt = (J_ADP - J_ANT - 2 * J_AKi) / W_i
- d(AMP_i)/dt = (J_AMP + J_AKi) / W_i
- d(ATP_mi)/dt = J_MgATP_i / W_i
- d(ADP_mi)/dt = J_MgADP_i / W_i
- d(PI_i)/dt = (-J_PI1 + J_PI2) / W_i
- d(Mg_i)/dt = (-J_MgADP_i - J_MgATP_i) / W_i
- d(ATP_c)/dt = ((-Rm_cyto) * J_ATP + J_AKc - J_AtC / Rc_cell + J_CKc) / W_c
- d(ADP_c)/dt = ((-Rm_cyto) * J_ADP - 2 * J_AKc + J_AtC / Rc_cell - J_CKc) / W_c
- d(AMP_c)/dt = ((-Rm_cyto) * J_AMP + J_AKc) / W_c
- d(ATP_mc)/dt = J_MgATP_c / W_c
- d(ADP_mc)/dt = J_MgADP_c / W_c
- d(PI_c)/dt = ((-J_PI2) * Rm_cyto + J_AtC / Rc_cell) / W_c
- d(Mg_c)/dt = (-J_MgATP_c - J_MgADP_c) / W_c
- d(PCr_c)/dt = (-J_CKc) / W_c
- d(deltaPsi)/dt = (4 * J_C1 + 2 * J_C3 + 4 * J_C4 - n_A * J_F1 - J_ANT - J_Hle - J_K) / C_IM
- H_c = 1 * 10^(-pH_C)
- k_dHPI = 1 * 10^(-6.75)
- k_dHatp = 1 * 10^(-6.48)
- k_dHadp = 1 * 10^(-6.29)
- W_m = 0.664 * 1.09
- W_x = 0.9 * W_m
- W_i = 0.1 * W_m
- W_c = 0.807 * 1.044
- H_i = H_c
- K_i = K_c
- Rm_cyto = V_mito / V_cyto
- Rm_cell = V_mito
- Rc_cell = V_cyto
- dG_H = F * deltaPsi + RT * ln(H_i / H_x)
- dG_C1op = dG_C1o - 1 * RT * ln(H_x / 1)
- dG_C3op = dG_C3o + 2 * RT * ln(H_x / 1)
- dG_C4op = dG_C4o - 2 * RT * ln(H_x / 1)
- NAD_x = NAD_tot - NADH_x
- QH2_x = Q_tot - Q_x
- Cred_x = C_tot - Cox_x
- ATP_fx = ATP_x - ATP_mx
- ADP_fx = ADP_x - ADP_mx
- H_x = 1 * 10^(-pH_x)
- ATP_fi = ATP_i - ATP_mi
- ADP_fi = ADP_i - ADP_mi
- ATP_fc = ATP_c - ATP_mc
- ADP_fc = ADP_c - ADP_mc
- Cr_c = CR_tot - PCr_c
- J_DH = X_DH * (r * NAD_x - NADH_x) * (1 + PI_x / k_PI1) / (1 + PI_x / k_PI2)
- J_C1 = X_C1 * (exp((-(dG_C1op + 4 * dG_H)) / RT) * NADH_x * Q_x - NAD_x * QH2_x)
- J_C3 = X_C3 * (1 + PI_x / k_PI3) / (1 + PI_x / k_PI4) * (exp((-(dG_C3op + 4 * dG_H - 2 * F * deltaPsi)) / (2 * RT)) * Cox_x * sqrt(QH2_x) - Cred_x * sqrt(Q_x))
- J_C4 = {0 if O2_x < 1; otherwise X_C4 * O2_x / (O2_x + k_O2) * Cred_x / C_tot * (exp((-(dG_C4op + 2 * dG_H)) / (2 * RT)) * Cred_x * (O2_x / 1)^0.25 - Cox_x * exp(F * deltaPsi / RT))}
- J_F1 = X_F1 * (exp((-(dG_F1o - n_A * dG_H)) / RT) * K_DD / K_DT * ADP_mx * PI_x - ATP_mx * 1)
- Psi_x = (-0.65) * deltaPsi
- Psi_i = 0.35 * deltaPsi
- J_ANT = {X_ANT * (ADP_fi / (ADP_fi + ATP_fi * exp((-F) * Psi_i / RT)) - ADP_fx / (ADP_fx + ATP_fx * exp((-F) * Psi_x / RT))) * ADP_fi / (ADP_fi + k_mADP) if ADP_fi > mincon or ATP_fi > mincon; otherwise 0}
- H2PIi = PI_i * H_i / (H_i + k_dHPI)
- H2PIx = PI_x * H_x / (H_x + k_dHPI)
- J_PI1 = X_PI1 * (H_i * H2PIi - H_x * H2PIx) / (H2PIi + k_PIH)
- J_Hle = {X_Hle * deltaPsi * (H_i * exp(F * deltaPsi / RT) - H_x) / (exp(F * deltaPsi / RT) - 1) if abs(deltaPsi) > mincond_J_Hle; otherwise X_Hle * RT * (H_i - H_x) / F}
- J_KH = X_KH * (K_i * H_x - K_x * H_i)
- J_K = {X_K * deltaPsi * (K_i * exp(F * deltaPsi / RT) - K_x) / (exp(F * deltaPsi / RT) - 1) if abs(deltaPsi) > mincond_J_K; otherwise X_K * RT * (K_i - K_x) / F}
- J_AMP = gamma * X_A * (AMP_c - AMP_i)
- J_ADP = gamma * X_A * (ADP_c - ADP_i)
- J_ATP = gamma * X_A * (ATP_c - ATP_i)
- J_PI2 = gamma * X_PI2 * (PI_c - PI_i)
- J_MgATP_x = X_MgA * (ATP_fx * Mg_x - K_DT * ATP_mx)
- J_MgADP_x = X_MgA * (ADP_fx * Mg_x - K_DD * ADP_mx)
- J_MgATP_i = X_MgA * (ATP_fi * Mg_i - K_DT * ATP_mi)
- J_MgADP_i = X_MgA * (ADP_fi * Mg_i - K_DD * ADP_mi)
- J_MgATP_c = X_MgA * 1 * (ATP_fc * Mg_c - K_DT * ATP_mc)
- J_MgADP_c = X_MgA * 1 * (ADP_fc * Mg_c - K_DD * ADP_mc)
- J_AKi = X_AK * (K_AK * ADP_i * ADP_i - AMP_i * ATP_i)
- J_AKc = X_AK * 1 * (K_AK * ADP_c * ADP_c - AMP_c * ATP_c)
- J_AtC = X_AtC
- J_CKc = X_CK * 1 * (K_CK * ADP_c * PCr_c * H_c - ATP_c * Cr_c)

Parameters
time_Environment (time) second; O2_x = 3.48e-05 molar; X_AtC = 0 mole per second per l cell; RT = 2.5775 kilojoule per mole; F = 0.096484 kilojoule per mole per millivolt; dG_C1o = -69.37 kilojoule per mole; dG_C3o = -32.53 kilojoule per mole; dG_C4o = -122.94 kilojoule per mole; dG_F1o = 36.03 kilojoule per mole; K_DT = 2.4e-05 molar; K_DD = 0.000347 molar; K_AK = 0.4331
K_CK = 1.66e+09 per molar; V_cyto = 0.894; V_mito = 0.056; n_A = 3; C_tot = 0.0027 molar; CR_tot = 0.0427 molar; Q_tot = 0.00135 molar; NAD_tot = 0.00297 molar; pH_C = 7; K_c = 0.15 molar; k_PI1 = 0.0001553 molar; k_PI2 = 0.0008222 molar
k_PI3 = 0.0003601 molar; k_PI4 = 0.005651 molar; k_PIH = 0.0002542 molar; r = 4.559; X_DH = 0.0866 mole per second per l mito per molar; X_C1 = 4405 mole per second per l mito per molar per molar; X_C3 = 4.887; X_C4 = 6.766e-05 mole per second per l mito per molar; X_F1 = 1000 mole per second per l mito per molar per molar; X_ANT = 0.008123 mole per second per l mito; X_PI1 = 385000 mole per second per l mito per molar; X_KH = 5.651e+07 mole per second per l mito per molar per molar
X_Hle = 200 mole per second per l mito per molar per millivolt; X_K = 0 mole per second per l mito per molar per millivolt; k_mADP = 3.5e-06 molar; X_AK = 1e+07 mole per second per l mito per molar per molar; X_CK = 1e+07 mole per second per l mito per molar per molar; X_MgA = 1e+07 mole per second per l mito per molar per molar; k_O2 = 0.00012 molar; x_buff = 100 per molar; C_IM = 6.75e-06 mole per l mito per millivolt; X_A = 85 micron per second; X_PI2 = 327 micron per second; gamma = 5.99 per micron
pH_x = 7; K_x = 0.14661 molar; Mg_x = 0.0010229 molar; NADH_x = 0.0015723 molar; Q_x = 0.000675 molar; Cox_x = 0.00135 molar; ATP_x = 0.0026657 molar; ADP_x = 0.0073343 molar; ATP_mx = 0.0026046 molar; ADP_mx = 0.0054765 molar; PI_x = 0.000172 molar; ATP_i = 0.0065339 molar
ADP_i = 6.5773e-05 molar; AMP_i = 2.8837e-07 molar; ATP_mi = 0.0063812 molar; ADP_mi = 4.8866e-05 molar; PI_i = 0.000172 molar; Mg_i = 0.0010029 molar; ATP_c = 0.0081312 molar; ADP_c = 6.85e-05 molar; AMP_c = 3.0911e-07 molar; ATP_mc = 0.0079786 molar; ADP_mc = 5.1958e-05 molar; PI_c = 0.0087702 molar
Mg_c = 0.001003 molar; PCr_c = 0.023589 molar; deltaPsi = 166.67 millivolt; mincon = 1e-09 molar; mincond_J_Hle (mincond) = 1e-06 millivolt; mincond_J_K (mincond) = 1e-06 millivolt